DNAJB1 (DnaJ (Hsp40) homolog, subfamily B, member 1)
Signalling relations curated in SPIKE. Organism: Homo sapiens.

- Downstream: DNAJB1 inhibits (-) HSF1 by physical interaction [Morimoto 1998, PMID 9869631]
- Interacts with: PLEKHO1 (Y2H) [PMID 18624398]; WIPI2 (IP) [PMID 20562859]; STUB1 (IP) [PMID 16189514]; MAP3K3 (Y2H) [PMID 14743216, 17145710]; PTK2B (Y2H) [PMID 18624398]; CFTR (Y2H) [PMID 17145710]; ATG2A (IP) [PMID 20562859]; IKBKE (Y2H) [PMID 17145710, 17353931]; RASSF7 (Y2H) [PMID 18624398]; HSPA1A (IP) [PMID 16713569, 20026329]; HSF1 (IP) [PMID 16189514]; HSPA8 (IP) [PMID 16189514]; DNAJC3 (IP) [PMID 16189514]